Reaction: versiconol-acetate:NADP+ oxidoreductase
KEGG reaction R10399

## Equation
Versiconol acetate + NADP+ <=> Versiconal hemiacetal acetate + NADPH + H+

## Compounds
NADPH (C00005, C21H30N7O17P3)
NADP+ (C00006, C21H29N7O17P3)
H+ (C00080, H)
Versiconal hemiacetal acetate (C20505, C20H16O9)
Versiconol acetate (C20506, C20H18O9)

## Substrate-product pairs
NADPH / NADP+ (RC00001)
Versiconal hemiacetal acetate / Versiconol acetate (RC03145)

## Pathways
Aflatoxin biosynthesis (map00254)
Biosynthesis of secondary metabolites (map01110)

## Enzymes
versiconal hemiacetal acetate reductase (EC 1.1.1.353)

## Orthologs
versiconal hemiacetal acetate reductase (VRDA, K17647)

## Cross-references
RHEA: 35698
